Isopimara-7,15-diene (cpd19479) in ModelSEED biochemistry

formula C20H32, charge 0, mass 272.0; SMILES C=C[C@@]1(C)CC[C@H]2C(=CC[C@H]3C(C)(C)CCC[C@]23C)C1; InChIKey VCOVNILQQQZROK-QGZVKYPTSA-N

Synonyms: (+)-isopimara-7,15-diene; (13S)-pimara-7,15-diene; isopimaradiene

KEGG C18211; MetaCyc CPD-8699; ChEBI 52280

Formed in:
- Copalyl diphosphate => PPi + Isopimara-7,15-diene (rxn15976, EC 4.2.3.44)
Consumed in:
- Isopimara-7,15-diene => Isopimaradienol (rxn15977, EC 1.14.13.-)
- NADPH + O2 + H+ + Isopimara-7,15-diene => H2O + NADP + Isopimaradienol (rxn24991, EC 1.14.13.-)